Text mining of the figure suggests these Homo sapiens genes: CD47, MYC, SOX2, MTOR

Caption: Graphical abstract.
Paper: PDK1 Inhibitor BX795 Improves Cisplatin and Radio-Efficacy in Oral Squamous Cell Carcinoma by Downregulating the PDK1/CD47/Akt-Mediated Glycolysis Signaling Pathway. Shin Pai, et al. Int J Mol Sci. 2021 Nov;22(21):11492. PMC8584253, F7
Pathway figure: PDK1 Inhibitor BX795 Improves Cisplatin and Radio-Efficacy in Oral Squamous Cell Carcinoma by Downregulating the PDK1/CD47/Akt-Mediated Glycolysis Signaling Pathway
